# C1y-C1y:O1a+*-*+O2x:C1y+O2x-C1y+O2x; O2b-O2x:P1b+*-*+C1y:C1b-C1x
KEGG reaction class RC02593 (atom-type changes at the reaction centre, the different atoms and the matched atoms)

## Substrate-product pairs
  N-Acetylmuramic acid 6-phosphate / 1,6-Anhydro-N-acetyl-beta-muramate
  1,6-Anhydro-N-acetyl-beta-muramate / N-Acetyl-beta-muramate 6-phosphate

## Reactions
  ATP + 1,6-Anhydro-N-acetyl-beta-muramate + H2O <=> ADP + N-Acetyl-beta-muramate 6-phosphate (R09640)
  ATP + 1,6-Anhydro-N-acetyl-beta-muramate + H2O <=> ADP + N-Acetylmuramic acid 6-phosphate (R12755)

## Pathways
  Amino sugar and nucleotide sugar metabolism (rn00520)
  Metabolic pathways (rn01100)
  Biosynthesis of nucleotide sugars (rn01250)

## Orthologs
  anhydro-N-acetylmuramic acid kinase [EC:2.7.1.170] (K09001)
